Enzyme: cypemycin N-terminal methyltransferase
EC 2.1.1.301
Class: Transferases > Transferring one-carbon groups > Methyltransferases
Systematic name: S-adenosyl-L-methionine:N-terminal L-alanine-[cypemycin] N-methyltransferase
Also called: CypM

## Reaction
- 2 S-adenosyl-L-methionine + N-terminal L-alanine-[cypemycin] = 2 S-adenosyl-L-homocysteine + N-terminal N,N-dimethyl-L-alanine-[cypemycin]

## Substrates
- S-adenosyl-L-methionine; N-terminal L-alanine-[cypemycin]

## Products
- S-adenosyl-L-homocysteine; N-terminal N,N-dimethyl-L-alanine-[cypemycin]

## Comment
- The enzyme, isolated from the bacterium Streptomyces sp. OH-4156, can methylate a variety of linear oligopeptides, cyclic peptides such as nisin and haloduracin, and the epsilon-amino group of lysine [2]. Cypemycin is a peptide antibiotic, a member of the linaridins, a class of posttranslationally modified ribosomally synthesized peptides.

## Orthologs
- cypemycin N-terminal methyltransferase (cypM, K21459)

## History
- EC 2.1.1.301 created 2014

## References
- Claesen J and Bibb M. Genome mining and genetic analysis of cypemycin biosynthesis reveal an unusual class of posttranslationally modified peptides. Proc Natl Acad Sci U S A 107:16297-302 (2010) PMID:20805503
- Zhang Q and van der Donk WA. Catalytic promiscuity of a bacterial alpha-N-methyltransferase. FEBS Lett 586:3391-7 (2012) PMID:22841713
